Organism: Francisella tularensis subsp. tularensis (strain SCHU S4 / Schu 4)

Sub-pathway: L-isoleucine from 2-oxobutanoate
Step 3 of 4: Dihydroxy-acid dehydratase, gene ilvD (FTT_0640), UniProt Q5NH32, EC 4.2.1.9
  (2R)-2,3-dihydroxy-3-methylbutanoate => 3-methyl-2-oxobutanoate + H2O [RHEA:24809]
  (2R,3R)-2,3-dihydroxy-3-methylpentanoate => (S)-3-methyl-2-oxopentanoate + H2O [RHEA:27694]
  Cofactors: [2Fe-2S] cluster, Mg(2+)
  Evidence for the pathway: by sequence model

Pathway: L-isoleucine biosynthesis (amino-acid biosynthesis) in Francisella tularensis subsp. tularensis (strain SCHU S4 / Schu 4).
